Osmoregulated periplasmic glucan (OPG) biosynthesis in Vibrio cholerae serotype O1 (strain ATCC 39315 / El Tor Inaba N16961)

Class: Glycan metabolism

Member: Glucans biosynthesis protein G, gene opgG (VC_1288), UniProt Q9KSG8
  Location: Periplasm
  Function: Involved in the biosynthesis of osmoregulated periplasmic glucans (OPGs).
Member: Glucans biosynthesis glucosyltransferase H, gene opgH (VC_1287), UniProt Q9KSG9, EC 2.4.1.-
  Location: Cell inner membrane; Multi-pass membrane protein
  Function: Involved in the biosynthesis of osmoregulated periplasmic glucans (OPGs).
  Evidence for the pathway: by sequence model
